A biosynthetic gene cluster
Organism: Epichloe festucae var. lolii (NCBI taxon 73839)
Biosynthetic class: NRPS, Type I
Locus: EF125025.1
Annotation: completeness unknown, quality questionable.

Genes, in cluster order
- easH (ABM91453.1): putative dioxygenase. predicted role: biosynthetic, additional; domains PhyH
- easA (ABM91449.1): putative oxidoreductase. predicted role: biosynthetic, additional
- easG (ABM91452.1): conserved protein EasG. predicted role: other
- easF (ABM91451.1): conserved protein EasF
- easE (ABM91450.1): putative oxidoreductase. predicted role: biosynthetic, additional
- lpsB (ABM91454.1): lysergyl peptide synthetase LpsB. predicted role: biosynthetic; domain order AMP-binding - PCP - Condensation_DCL

References: PMID 17308187

This cluster makes ergovaline (MIBiG BGC0000348).

Compounds
- ergovaline: C29H35N5O5, 533.2638 Da; SMILES CC(C)[C@H]1C(=O)N2CCC[C@H]2[C@]3(N1C(=O)[C@](O3)(C)NC(=O)[C@H]4CN([C@@H]5CC6=CNC7=CC=CC(=C67)C5=C4)C)O